Pathway figure: The two commonly activated pathways and genetic aberrations involved in thyroid cancer, as well as the targeted therapies studied in thyroid cancer
Paper: Navigating Systemic Therapy in Advanced Thyroid Carcinoma: From Standard of Care to Personalized Therapy and Beyond. Sarika N Rao, et al. J Endocr Soc. 2018 Oct 1;2(10):1109-1130. PMC6141902, Figure 1
Text mining of the figure suggests these Homo sapiens genes: ALK, EGFR, RET, PTEN, NF1, MTOR, TERT, TP53

Caption: Schematic of the two commonly activated pathways and genetic aberrations involved in thyroid cancer, as well as the targeted therapies studied in thyroid cancer. The MAPK and the PI3K pathways are activated by the receptor tyrosine kinase (RTK). Increased activity of the receptor tyrosine kinases (purple bars) by growth factors, as well as mutations along the pathway, results in oncogenic activation of the MAPK pathway, leading to activation of MEK and ERK and, subsequently, tumor progression. The PI3K pathway is negatively regulated by PTEN and is activated by mutations in PIK3CA, PTEN, AKT, and mTOR. The PI3K pathway can also be activated by RAS and NF1 mutations, as there is a cross-talk mechanism with the MAPK pathway. TP53 is a tumor suppressor gene and plays a role in apoptosis. TERT activation via TERT promotor mutations promotes cell immortality. Patients with TERT promotor mutations that coexist with BRAF or RAS mutations have a worse prognosis. In green are drugs that can potentially target along these signaling pathways to shrink tumors or halt their growth. AKT, protein kinase B.
